# L-phenylalanine,NADPH:oxygen oxidoreductase (N-hydroxylating, decarboxylating)
KEGG reaction R08655

## Equation
L-Homophenylalanine + 2 Oxygen + 2 NADPH + 2 H+ <=> 3-Phenylpropionaldoxim + 2 NADP+ + CO2 + 3 H2O

## Compounds
- H2O (C00001, H2O)
- NADPH (C00005, C21H30N7O17P3)
- NADP+ (C00006, C21H29N7O17P3)
- Oxygen (C00007, O2)
- CO2 (C00011, CO2)
- H+ (C00080, H)
- L-Homophenylalanine (C17235, C10H13NO2)
- 3-Phenylpropionaldoxim (C17236, C9H11NO)

## Substrate-product pairs
- NADPH / NADP+ (RC00001)
- L-Homophenylalanine / 3-Phenylpropionaldoxim (RC02295)

## Pathways
- Glucosinolate biosynthesis (map00966)
- 2-Oxocarboxylic acid metabolism (map01210)

## Enzymes
- (EC 1.14.13.-)

## Comment
- multi-step reaction
